ADD1: innate immunity interactions
Curated in InnateDB. Organism: Homo sapiens.

ADD1 interacts with HMG20A (physical association). two hybrid, PMID 25416956
ADD1 interacts with Stat3 (physical association). pull down, epithelial cell, embryonic kidney cell line, PMID 24013128
Complex of 7 interactors (physical association). pull down, epithelial cell, cervical cancer cell line, PMID 22483800